SynGO synapse annotation of Rims4
Organism: Rattus norvegicus
Type: Gene Ontology causal activity model
Rationale: The authors use RNA knockdown for RIM4gamma in cultured neurons to study its role in synapse stability. RIM4 knockdown led to a pronounced reduction in the number of synapsin and PSD95 puncta per um dendrite. In addition, there was a strong reduction in the number of dendritic spines. This suggests that RIM4gamma plays are role in the formation or elimination of synapses. It should be noted that the knockdown used had more widespread phenotype that include a strong defect in neuronal arborization (Figure 3). It is currently unclear whether the observed phenotype on synapse density is independent of the arborization effect. The knockdown used was verified with a custom made antibody and western blot analysis (Figure 3A).. Experimental description: The studies were performed on brains of Wistar rats of either sex (Charles River).

Annotated activities:
1. activity of Rims4 [PMID 23303958]
   part of: regulation of synapse organization (occurs in glutamatergic synapse) [PMID 23303958]
2. activity of Rims4 [PMID 23303958]
   part of: regulation of synapse organization (occurs in glutamatergic synapse (part of hippocampal formation)) [PMID 23303958]

Gene products: Rims4